Defective TPMT causes TPMT deficiency

Organism: Homo sapiens
Source: Reactome R-HSA-5578995

Methylation is a major biotransformation route of thiopurine drugs such as 6-mercaptopurine (6MP), used in the treatment of inflammatory diseases such as rheumatoid arthritis and childhood acute lymphoblastic leukemia. 6MP and its thioguanine nucleotide metabolites are principally inactivated by thiopurine methyltransferase (TPMT)-catalysed S-methylation.
Defects in TPMT can cause thiopurine S-methyltransferase deficiency (TPMT deficiency; MIM:610460). Patients with intermediate or no TPMT activity are at risk of toxicity such as myelosuppression after receiving standard doses of thiopurine drugs. Inter individual differences in response to these drugs are largely determined by genetic variation at the TPMT locus. TPMT exhibits an autosomal co dominant phenotype: About one in 300 people in Caucasian, African, African-American, and Asian populations are TPMT deficient. Approximately 6-10% of people in these populations inherit intermediate TPMT activity and are heterozygous at the TPMT locus. The rest are homozygous for the wild type allele and have high levels of TPMT activity. (Remy 1963, Weinshilboum et al. 1999, Couldhard & Hogarth 2005, Al Hadithy et al. 2005, Azimi et al. 2014).
PMID: 15788214, 16267626, 10331075, 24734162, 13981612

Parent pathway: Metabolic disorders of biological oxidation enzymes

Steps:

Step 1. TPMT does not transfer CH3 from AdoMet to 6MP
Failed reaction: it does not take place, and no products form. Normal inputs: 6MP + SAM
Compartment: cytosol
Defective catalyst: TPMT mutants, lacking its normal thiopurine S-methyltransferase activity (EC 2.1.1.67)
6-mercaptopurine (6MP) is used in the treatment of inflammatory diseases such as rheumatoid arthritis and childhood acute lymphoblastic leukemia. 6MP and its thioguanine nucleotide metabolites are principally inactivated by thiopurine methyltransferase (TPMT)-catalysed S-methylation. Defects in TPMT can cause thiopurine S-methyltransferase deficiency (TPMT deficiency; MIM:610460). Patients with intermediate or no TPMT activity are at risk of toxicity after receiving standard doses of thiopurine drugs. Inter-individual differences in response to these drugs are largely determined by genetic variation at the TPMT locus. Variants that cause complete or almost complete loss of function are A154T and Y240C (variants TPMT*3B and 3C, together called TPMT*3A), A80P (TPMT*2) and A167G (TPMT*23) (Szumlanski et al. 1996, Tai et al. 1997, Lindquist et al. 2007).
Where:
  6MP = purine-6-thiol
  SAM = S-adenosyl-L-methionine zwitterion
  TPMT mutants = any of TPMT A154T, TPMT A167G, TPMT A80P, TPMT Y240C
PMID: 17885628, 8561894, 9177237

Participating genes (1): TPMT